References for The Dermaseptin (Dermaseptin) Family (TC 1.C.52)

Bessin, Y., N. Saint, L. Marri, D. Marchini, and G. Molle. (2004). Antibacterial activity and pore-forming properties of ceratotoxins: a mechanism of action based on the barrel stave model. Biochim. Biophys. Acta 1667: 148-156.
Charpentier, S., M. Amiche, J. Mester, V. Vouille, J.P. Le Caer, P. Nicolas. and A. Delfour. (1998). Structure, synthesis, and molecular cloning of dermaseptins B, a family of skin peptide antibiotics. J. Biol. Chem. 273: 14690-14697.
Fernandez DI., Gehman JD. and Separovic F. (2009). Membrane interactions of antimicrobial peptides from Australian frogs. Biochim Biophys Acta. 1788(8):1630-8.
Gusmão, K.A., D.M. Dos Santos, V.M. Santos, M.E. Cortés, P.V. Reis, V.L. Santos, D. Piló-Veloso, R.M. Verly, M.E. de Lima, and J.M. Resende. (2017). Ocellatin peptides from the skin secretion of the South American frog Leptodactylus labyrinthicus (Leptodactylidae): characterization, antimicrobial activities and membrane interactions. J Venom Anim Toxins Incl Trop Dis 23: 4.
Hu, K., Y. Jiang, Y. Xie, H. Liu, R. Liu, Z. Zhao, R. Lai, and L. Yang. (2015). Small-Anion Selective Transmembrane "Holes" Induced by an Antimicrobial Peptide Too Short to Span Membranes. J Phys Chem B 119: 8553-8560.
Liu, Y., X. Shao, T. Wang, X. Wang, N. Li, Y. Zhao, W. Xia, and L. Sun. (2021). [Structure prediction and biological activity analysis of dybowskin-1ST antimicrobial peptide in Rana dybowskii]. Sheng Wu Gong Cheng Xue Bao 37: 2890-2902.
Mahalka, A.K. and P.K. Kinnunen. (2009). Binding of amphipathic α-helical antimicrobial peptides to lipid membranes: lessons from temporins B and L. Biochim. Biophys. Acta. 1788: 1600-1609.
Mayer, S.F., J. Ducrey, J. Dupasquier, L. Haeni, B. Rothen-Rutishauser, J. Yang, A. Fennouri, and M. Mayer. (2019). Targeting specific membranes with an azide derivative of the pore-forming peptide ceratotoxin A. Biochim. Biophys. Acta. Biomembr 1861: 183023.
Mechler, A., S. Praporski, K. Atmuri, M. Boland, F. Separovic, and L.L. Martin. (2007). Specific and selective peptide-membrane interactions revealed using quartz crystal microbalance. Biophys. J. 93: 3907-3916.
Moll, G.N., S. Brul, W.N. Konings, and A.J. Driessen. (2000). Comparison of the membrane interaction and permeabilization by the designed peptide Ac-MB21-NH2 and truncated dermaseptin S3. Biochemistry 39: 11907-11912.
Nicolas P. and El Amri C. (2009). The dermaseptin superfamily: a gene-based combinatorial library of antimicrobial peptides. Biochim Biophys Acta. 1788(8):1537-50.
Nicolas, P. and A. Mor. (1995). Peptides as weapons against microorganisms in the chemical defense system of vertebrates. Annu. Rev. Microbiol. 49: 277-304.
Rinaldi, A.C. (2002). Antimicrobial peptides from amphibian skin: an expanding scenario. Curr. Opin. Chem. Biol. 6: 799-804.
Rinaldi, A.C., M.L. Mangoni, A. Rufo, C. Luzi, D. Barra, H. Zhao, P.K.J. Kinnunen, A. Bozzi, A. Di Giulio, and M. Simmaco. (2002). Temporin L: antimicrobial, haemolytic and cytotoxic activities, and effects on membrane permeabilization in lipid vesicles. Biochem. J. 368: 91-100.
Sherman, P.J., R.J. Jackway, J.D. Gehman, S. Praporski, G.A. McCubbin, A. Mechler, L.L. Martin, F. Separovic, and J.H. Bowie. (2009). Solution structure and membrane interactions of the antimicrobial peptide fallaxidin 4.1a: an NMR and QCM study. Biochemistry 48: 11892-11901.
Tamang, D.G. and M.H. Saier, Jr. (2006). The cecropin superfamily of toxic peptides. J. Mol. Microbiol. Biotechnol. 11: 94-103.
Zhao, H., A.C. Rinaldi, A. Di Giulio, M. Simmaco, and P.K.J. Kinnunen. (2002). Interactions of the antimicrobial peptides temporins with model biomembranes. Comparison of temporins B and L. Biochemistry 41: 4425-4436.